Organism: Saccharomyces cerevisiae S288C
EC: 2.6.1.39; 2.6.1.57

## Reactions catalysed
2-Oxo-3-phenylpropanoic acid (Mixture oxo and keto) + L-Glutamic acid => L-Phenylalanine + Oxoglutaric acid
4-Hydroxyphenylpyruvic acid + L-Glutamic acid => Oxoglutaric acid + L-Tyrosine
L-Tryptophan + Oxoglutaric acid => L-Glutamic acid + indole-3-pyruvate

## Function
General aromatic amino acid transaminase involved in several otherwise unrelated metabolic pathways. Responsible for phenylalanine and tyrosine biosynthesis. Active with glutamate, phenylalanine, tyrosine and tryptophan as amino donors and with phenylpyruvate, hydroxyphenylpyruvate, 2-oxoglutarate and pyruvate as amino acceptors. Also active with methionine, alpha-aminoadipate and leucine as amino donors when phenylpyruvate is the amino acceptor and in the reverse reactions with the corresponding oxo acids and phenylalanine as amino donor. Catalyzes the formation of methionine from 2-keto-4-methylthiobutyrate (KMTB) in the methionine salvage pathway primarily using aromatic amino acids (tyrosine, phenylalanine and tryptophan) as the amino donors. Catalyzes the formation of alpha-aminoadipate from alpha-ketoadipate in the lysine biosyntheic pathway.

Enzyme or complex: Aromatic/aminoadipate aminotransferase 1 (ARO8, UniProt P53090)